Organism: Pseudomonas aeruginosa PAO1
Location: Cytoplasmic
General function: oxidation-reduction process, metabolic process
Specific function: oxidoreductase activity, acting on the CH-CH group of donors, flavin adenine dinucleotide binding, acyl-CoA dehydrogenase activity

Reactions
a 2,3,4-saturated fatty acyl CoA + an oxidized electron-transfer flavoprotein + H+ => a trans -2-enoyl-CoA + a reduced electron-transfer flavoprotein
a 2,3,4-saturated fatty acyl CoA + an oxidized electron-transfer flavoprotein + H + => a trans-2-enoyl-CoA + a reduced electron-transfer flavoprotein

Gene Ontology
Function: oxidoreductase activity, acting on the CH-CH group of donors; flavin adenine dinucleotide binding; acyl-CoA dehydrogenase activity
Process: oxidation-reduction process; metabolic process

Protein: probable acyl-CoA dehydrogenase (PA2552); also called acdB